Pathway figure: Signaling pathways in innate recognition of fungal pathogens and differentiation of CD4+ T helper cells
Paper: Cellular and Molecular Defects Underlying Invasive Fungal Infections—Revelations from Endemic Mycoses. Pamela P. Lee, et al. Front Immunol. 2017;8:735. PMC5487386, F2
Possible Homo sapiens genes, matched automatically to the figure's text: TLR4, TLR2, NCF4, SYK, IRAK4, TRAF6, RAF1, CARD9, NLRP3, BCL10, IRF3, IRF7, IL6, IFNGR1, CD40, IL12RB1, STAT4, CD4

Caption: Signaling pathways in innate recognition of fungal pathogens and differentiation of CD4+ T helper cells. (A) Pathogen-associated molecular patterns (PAMPs) expressed by fungi are recognized by host pattern recognition receptors (PRRs), including toll-like receptors (TLRs), C-type lectin receptors (CLRs) [e.g., dendritic cell (DC)-specific ICAM3-grabbing non-integrin (DC-SIGN), Dectin-1, Dectin-2, MINCLE, and mannose receptor] and complement receptor 3 (CR3). TLRs and CLRs activate multiple intracellular signaling pathways upon binding to specific fungal PAMPs, including β-glucans, chitin, O-linked mannan and N-linked mannan, and nucleic acids. These signals activate canonical or non-canonical nuclear factor-κB and the NOD-, LRR- and pyrin domain-containing 3 (NLRP3) inflammasome. The integration of simultaneously activated PRRs occurs at the level of intracellular adaptors and transcription factors shared between overlapping pathways. The resulting cytokine responses shape the activation of adaptive immune response. Induction of IL-12 drives IFN-γ production by T-helper 1 (Th1) cells, which is crucial for phagocyte activation. Induction of IL-1β, IL-6, and IL-23 promotes Th17 differentiation. Regulatory T-cells (Treg) act as host-driven homeostatic response to keep inflammation under control. (B) Th1 and Th17 differentiation. Polarization of naive T cells into Th1 leads to IFNγ production, and its signaling is mediated through the Janus kinase (JAK)–signal transducer and activator of transcription 1 (STAT1) pathway, leading to transcription of IFNγ-inducible genes. IL-6 and IL-21 upregulate the expression of the retinoic acid-related orphan receptor RORγt and RORα, leading to expression of the inducible component of the IL-23 receptor (IL-23R) and further Th17 development. IL-17A and IL-17F produced by Th17 cells augments neutrophil production in the bone marrow and their recruitment to the site of infection. IL-17A, IL-17F, and IL-22 promote production of antimicrobial peptides in epithelial cells. Molecules in which genetic defects have been identified to be associated with increased susceptibility to endemic mycoses are marked in bold red.
